Sodium/calcium exchanger 3 (gene SLC8A3, UniProt P57103, HMDBP03168, locus 14q24.1); also called Na(+)/Ca(2+)-exchange protein 3

Organism: Homo sapiens
Location: Membrane; Multi-pass membrane protein
General function: Involved in cell communication
Specific function: Rapidly transports Ca(2+) during excitation-contraction coupling. Ca(2+) is extruded from the cell during relaxation so as to prevent overloading of intracellular stores
Domains: Calx-beta (PF03160), Na_Ca_ex (PF01699)

Associated metabolites:
Calcium; Sodium

Gene Ontology:
Component: cell part; integral to membrane; membrane; membrane part; intrinsic to membrane
Function: transmembrane transporter activity; calcium:sodium antiporter activity; substrate-specific transmembrane transporter activity; ion transmembrane transporter activity; cation transmembrane transporter activity; solute:cation antiporter activity; cation:cation antiporter activity; calcium:cation antiporter activity; transporter activity
Process: cation transport; ion transport; transport; establishment of localization; transmembrane transport; di-, tri-valent inorganic cation transport; divalent metal ion transport; calcium ion transport; cell communication; cellular process

References:
PMID 16959974, PMID 12406570, PMID 12558991